amiclenomycin (cpd26175) in ModelSEED biochemistry

formula C12H17O2, charge -1, mass 194.0; SMILES C[C@@H](CC[C@H]1C=C[C@@H](C)C=C1)C(=O)[O-]; InChIKey YOFBYQCJXFYVCS-GARJFASQSA-M

MetaCyc CPD0-1481

Formed in:
- H2O [inside] + ATP [inside] + amiclenomycin [inside] => ADP [inside] + Phosphate [inside] + H+ [inside] + amiclenomycin [outside] (rxn18877, EC 3.6.3.44)